GPRC5B (Homo sapiens): relations recorded in Comparative Toxicogenomics Database
Gene-to-gene relations here were derived automatically, often by joining two papers through a shared chemical. They need not mean that one gene acts on the other.

GPRC5B has its expression controlled by NOG [PMID 27188386].
GPRC5B is affected by (-)-epigallocatechin 3-gallate [PMID 22079256]; 17beta-estradiol [PMID 20660070]; 2,3,7,8-tetrachlorodibenzodioxine [PMID 26159488]; 5-aza-2'-deoxycytidine [PMID 17145863, 21095227]; FR900359 [PMID 37730182]; O-methyleugenol [PMID 32234424]; S-(1,2-dichlorovinyl)-L-cysteine [PMID 35811015]; aflatoxin B1 [PMID 20106945, 21632981, 21641981, 28458013]; all-trans-retinoic acid [PMID 21934132]; aristolochic acid A [PMID 33212167]; atazanavir sulfate [PMID 33819548]; benzo[a]pyrene [PMID 20106945, 21632981, 27901495, 32234424]; bis(2-ethylhexyl) phthalate [PMID 29505797, 31163220]; bisphenol A [PMID 27685785, 29275510, 32387340, 35479511]; calcitriol [PMID 16002434]; chenodeoxycholic acid [PMID 33819548]; cyclosporin A [PMID 33819548]; deoxycholic acid [PMID 33819548]; diazinon [PMID 22964155]; dicrotophos [PMID 28302478]; dorsomorphin [PMID 27188386]; doxorubicin [PMID 29803840]; endosulfan [PMID 26159488]; glycochenodeoxycholic acid [PMID 33819548]; glycocholic acid [PMID 33819548].
GPRC5B is affected by glycodeoxycholic acid [PMID 33819548]; lipopolysaccharide [PMID 35811015]; menadione [PMID 20044591]; nefazodone [PMID 33819548]; nickel sulfate [PMID 22714537]; paracetamol [PMID 21420995, 22230336, 33387578]; perfluorononanoic acid [PMID 32588087]; perfluorooctane-1-sulfonic acid [PMID 32588087, 36864359]; phenylmercury acetate [PMID 26272509, 27188386]; potassium chromate [PMID 22079256]; progesterone [PMID 20660070, 20864642]; sodium arsenite [PMID 22714537, 28589171, 29301061, 34032870]; sulforaphane [PMID 31838189]; sunitinib [PMID 31533062]; tartrazine [PMID 33819548]; tert-butyl hydroperoxide [PMID 15336504, 29432895]; trichostatin A [PMID 24935251, 27188386]; valproic acid [PMID 24383497, 25979313, 29154799]; vorinostat [PMID 26272509, 27188386].